RalA-binding protein 1 (gene RALBP1, UniProt Q15311, HMDBP02344, locus 18p11.3); also called 76 kDa Ral-interacting protein, DNP-SG ATPase, Dinitrophenyl S-glutathione ATPase, Ral-interacting protein 1, RalBP1

Organism: Homo sapiens
EC: 7.6.2.2, 7.6.2.3
Location: Peripheral membrane protein; Membrane
General function: Involved in signal transduction
Specific function: Can activate specifically hydrolysis of GTP bound to RAC1 and CDC42, but not RALA. Mediates ATP-dependent transport of S-(2,4-dinitrophenyl)-glutathione (DNP-SG) and doxorubicin (DOX) and is the major ATP-dependent transporter of glutathione conjugates of electrophiles (GS-E) and DOX in erythrocytes. Can catalyze transport of glutathione conjugates and xenobiotics, and may contribute to the multidrug resistance phenomenon. Serves as a scaffold protein that brings together proteins forming an endocytotic complex during interphase and also with CDK1 to switch off endocytosis, One of its substrates would be EPN1/Epsin
Domains: RhoGAP (PF00620)

Associated metabolites:
Guanosine triphosphate; Glutathione

Pathways:
Doxorubicin Metabolism Pathway (SMP00650); Vinblastine Action Pathway (SMP00436); Vincristine Action Pathway (SMP00437); Vindesine Action Pathway (SMP00438); Vinorelbine Action Pathway (SMP00439)

Gene Ontology:
Component: cell part; intracellular
Process: biological regulation; regulation of biological process; signal transduction; regulation of cellular process

References:
PMID 15489334, PMID 18669648, PMID 19690332, PMID 19369195, PMID 17081983, PMID 18088087, PMID 19413330, PMID 18220336, PMID 12775724, PMID 7673236, PMID 10924126, PMID 9422736, PMID 11437348, PMID 15310755